Reaction: Substrates (SABIO-RK)

Also curated for: Homo sapiens EC 1.14.15.16 vitamin D3 24-hydroxylase (PMID 15358094).